TBX19: pathway-derived functional interactions
Reactome functional interaction network. Organism: Homo sapiens.

TBX19 is acted on by [expression control] GATA2.